cyhalothrin (part 1 of 4)
Rattus norvegicus, Comparative Toxicogenomics Database, MeSH C037304

Cyhalothrin results in increased expression of mRNA:
- Adh4, Adh6, Aldh1a1, Aldh3b1, Bax, Casp3, Cyp1a1, Cyp1a2, Cyp2a1, Cyp2b1, Cyp2b2, Cyp2d4, Cyp2e1, Cyp3a18, Cyp3a2, Cyp3a23-3a1, Cyp4a1, Fmo5, Hprt1, Rplp1 (PMID 29727961)
- Ifng, Il1b, Il6, Rela, Tnf (PMID 26645134)
- Fasn, Ppara, Pparg, Srebf1 (PMID 27348886)
- Entpd1, Entpd2, Entpd3 (PMID 31421116)
- Maoa, Maob, Slc6a3 (PMID 36126889)
- Nos2, Tlr2, Tlr4 (PMID 37060950)

Cyhalothrin results in decreased expression of protein:
- Bcl2, Cyp11a1, Hsd11b1, Hsd3b1, Scarb1 (PMID 30029170)
- Camk2a, Dlg4, Grin1, Grin2b (PMID 28487251)
- Fshb, Lhb, Star (PMID 29506456)
- Ppp1r1b, Slc18a2, Slc6a3 (PMID 28495607)
- Drd2, Th (PMID 22366556)
- Il10, Il4 (PMID 26645134)
- Jak1 (PMID 37060950)

Cyhalothrin results in decreased expression of mRNA:
- Aldh1b1, Cyp26b1, Cyp2c22, Cyp2t1, Xdh (PMID 29727961)
- Drd1, Slc6a4, Th, Tph2 (PMID 36126889)
- Hsd11b1, Hsd3b1, Scarb1 (PMID 30029170)
- Grin1, Grin2b (PMID 28487251)
- Hsd17b3, Star (PMID 29506456)
- Il10, Il4 (PMID 26645134)
- Drd2 (PMID 28495607)

Cyhalothrin results in increased expression of protein:
- Aif1, Gfap, Jak2, Ptgs2 (PMID 37060950)
- Ifng, Il1b, Il6, Tnf (PMID 26645134)
- Ccl2, Fasn, Lep (PMID 27348886)
- Bax, Fshb (PMID 30029170)
- Cdk5, Syngap1 (PMID 28487251)
- Htr2a (PMID 22366556)
- Ppp1ca (PMID 28495607)

Cyhalothrin results in increased activity of protein:
- Cyp1a1, Cyp1a2, Cyp2a1, Cyp2b1, Gsr, Sod2 (PMID 29727961)
- Esr1 (PMID 20410157)
- Gpt (PMID 28058584)
- Nr1i2 (PMID 19249324)

Cyhalothrin results in increased phosphorylation of protein:
- Nfkbia, Rela, Stat1, Stat3 (PMID 37060950)

Cyhalothrin results in decreased expression of protein modified form:
- Creb1, Mapk1, Mapk3 (PMID 28487251)

Cyhalothrin affects the expression of mRNA:
- Htr1a, Htr2a (PMID 36126889)

Cyhalothrin results in decreased activity of protein:
- Cat (PMID 26645134)

Cyhalothrin results in decreased phosphorylation of protein:
- Creb1 (PMID 28495607)

Cyhalothrin affects the activity of protein:
- Scn10a (PMID 19766671)

Interactions in context:
- [cypermethrin co-treated with decamethrin co-treated with fenvalerate co-treated with cyhalothrin co-treated with Allethrins] results in decreased expression of A2M protein (PMID 34896426)
- [cypermethrin co-treated with decamethrin co-treated with fenvalerate co-treated with cyhalothrin co-treated with Allethrins] results in decreased expression of ABCB6 protein (PMID 34896426)
- [cypermethrin co-treated with decamethrin co-treated with fenvalerate co-treated with cyhalothrin co-treated with Allethrins] results in decreased expression of ABCG5 protein (PMID 34896426)
- [cypermethrin co-treated with decamethrin co-treated with fenvalerate co-treated with cyhalothrin co-treated with Allethrins] results in decreased expression of ACKR3 protein (PMID 34896426)
- [cypermethrin co-treated with decamethrin co-treated with fenvalerate co-treated with cyhalothrin co-treated with Allethrins] results in decreased expression of ACSBG2 protein (PMID 34896426)
- [cypermethrin co-treated with decamethrin co-treated with fenvalerate co-treated with cyhalothrin co-treated with Allethrins] results in decreased expression of ACTN1 protein (PMID 34896426)
- [cypermethrin co-treated with decamethrin co-treated with fenvalerate co-treated with cyhalothrin co-treated with Allethrins] results in increased expression of ADAMTS7 protein (PMID 34896426)
- [cypermethrin co-treated with decamethrin co-treated with fenvalerate co-treated with cyhalothrin co-treated with Allethrins] results in decreased expression of ADCY2 protein (PMID 34896426)
- [cypermethrin co-treated with decamethrin co-treated with fenvalerate co-treated with cyhalothrin co-treated with Allethrins] results in decreased expression of ADD1 protein (PMID 34896426)
- [cypermethrin co-treated with decamethrin co-treated with fenvalerate co-treated with cyhalothrin co-treated with Allethrins] results in decreased expression of AEBP1 protein (PMID 34896426)
- [cypermethrin co-treated with decamethrin co-treated with fenvalerate co-treated with cyhalothrin co-treated with Allethrins] results in decreased expression of ALOX15 protein (PMID 34896426)
- [cypermethrin co-treated with decamethrin co-treated with fenvalerate co-treated with cyhalothrin co-treated with Allethrins] affects the expression of AMH mRNA (PMID 34896426)
- [fenvalerate co-treated with Allethrins co-treated with cypermethrin co-treated with decamethrin co-treated with cyhalothrin] results in decreased expression of AMH mRNA (PMID 36053783)
- [cypermethrin co-treated with decamethrin co-treated with fenvalerate co-treated with cyhalothrin co-treated with Allethrins] results in decreased expression of ANKH protein (PMID 34896426)
- [cypermethrin co-treated with decamethrin co-treated with fenvalerate co-treated with cyhalothrin co-treated with Allethrins] results in decreased expression of ANXA6 protein (PMID 34896426)
- [Allethrins co-treated with cyhalothrin co-treated with cypermethrin co-treated with decamethrin co-treated with fenvalerate] results in decreased expression of AR mRNA (PMID 33051911)
- [cypermethrin co-treated with decamethrin co-treated with fenvalerate co-treated with cyhalothrin co-treated with Allethrins] results in decreased expression of AR mRNA (PMID 34896426)
- [cypermethrin co-treated with decamethrin co-treated with fenvalerate co-treated with cyhalothrin co-treated with Allethrins] results in increased expression of AR mRNA (PMID 33396045)
- [cypermethrin co-treated with decamethrin co-treated with fenvalerate co-treated with cyhalothrin co-treated with Allethrins] results in decreased expression of ARMC5 protein (PMID 34896426)
- [cypermethrin co-treated with decamethrin co-treated with fenvalerate co-treated with cyhalothrin co-treated with Allethrins] affects the expression of ARPC1B protein (PMID 34896426)
- [cypermethrin co-treated with decamethrin co-treated with fenvalerate co-treated with cyhalothrin co-treated with Allethrins] results in decreased expression of ATN1 protein (PMID 34896426)
- [cypermethrin co-treated with decamethrin co-treated with fenvalerate co-treated with cyhalothrin co-treated with Allethrins] results in decreased expression of ATP2A1 protein (PMID 34896426)
- [cypermethrin co-treated with decamethrin co-treated with fenvalerate co-treated with cyhalothrin co-treated with Allethrins] results in decreased expression of AVIL protein (PMID 34896426)
- [cypermethrin co-treated with decamethrin co-treated with fenvalerate co-treated with cyhalothrin co-treated with Allethrins] results in decreased expression of BAX mRNA (PMID 34896426)
- [cypermethrin co-treated with decamethrin co-treated with fenvalerate co-treated with cyhalothrin co-treated with Allethrins] results in increased expression of BAX mRNA (PMID 33396045)
- [fenvalerate co-treated with Allethrins co-treated with cypermethrin co-treated with decamethrin co-treated with cyhalothrin] results in decreased expression of BAX mRNA (PMID 36053783)
- [cypermethrin co-treated with decamethrin co-treated with fenvalerate co-treated with cyhalothrin co-treated with Allethrins] results in decreased expression of BCAN protein (PMID 34896426)
- [cypermethrin co-treated with decamethrin co-treated with fenvalerate co-treated with cyhalothrin co-treated with Allethrins] results in increased expression of BCL2 mRNA (PMID 33396045, 34896426)
- [fenvalerate co-treated with Allethrins co-treated with cypermethrin co-treated with decamethrin co-treated with cyhalothrin] results in increased expression of BCL2 mRNA (PMID 36053783)
- [cypermethrin co-treated with decamethrin co-treated with fenvalerate co-treated with cyhalothrin co-treated with Allethrins] results in decreased expression of BRCA1 protein (PMID 34896426)
- [Allethrins co-treated with cyhalothrin co-treated with cypermethrin co-treated with decamethrin co-treated with fenvalerate] results in decreased expression of BRDT mRNA (PMID 33051911)
- [cypermethrin co-treated with decamethrin co-treated with fenvalerate co-treated with cyhalothrin co-treated with Allethrins] affects the expression of BRDT mRNA (PMID 34896426)
- [cypermethrin co-treated with decamethrin co-treated with fenvalerate co-treated with cyhalothrin co-treated with Allethrins] results in decreased expression of BRDT mRNA (PMID 33396045)
- [cypermethrin co-treated with decamethrin co-treated with fenvalerate co-treated with cyhalothrin co-treated with Allethrins] results in decreased expression of BRDT protein (PMID 34896426)
- [cypermethrin co-treated with decamethrin co-treated with fenvalerate co-treated with cyhalothrin co-treated with Allethrins] results in decreased expression of BRINP3 protein (PMID 34896426)
- [cypermethrin co-treated with decamethrin co-treated with fenvalerate co-treated with cyhalothrin co-treated with Allethrins] results in decreased expression of CACNA1C protein (PMID 34896426)
- [cypermethrin co-treated with decamethrin co-treated with fenvalerate co-treated with cyhalothrin co-treated with Allethrins] results in decreased expression of CACNA1S protein (PMID 34896426)
- [cypermethrin co-treated with decamethrin co-treated with fenvalerate co-treated with cyhalothrin co-treated with Allethrins] results in decreased expression of CACNA2D1 protein (PMID 34896426)
- cyhalothrin promotes the reaction [NGF protein results in increased expression of CAMK2A mRNA] (PMID 28385489)
- cyhalothrin promotes the reaction [NGF protein results in increased expression of CAMK2B mRNA] (PMID 28385489)
- [cypermethrin co-treated with decamethrin co-treated with fenvalerate co-treated with cyhalothrin co-treated with Allethrins] affects the expression of CAMKK1 protein (PMID 34896426)
- [cypermethrin co-treated with decamethrin co-treated with fenvalerate co-treated with cyhalothrin co-treated with Allethrins] results in increased expression of CAMSAP1 protein (PMID 34896426)
- [cypermethrin co-treated with decamethrin co-treated with fenvalerate co-treated with cyhalothrin co-treated with Allethrins] results in decreased expression of CARMIL3 protein (PMID 34896426)
- [cypermethrin co-treated with decamethrin co-treated with fenvalerate co-treated with cyhalothrin co-treated with Allethrins] affects the expression of CASP3 mRNA (PMID 34896426)
- [cypermethrin co-treated with decamethrin co-treated with fenvalerate co-treated with cyhalothrin co-treated with Allethrins] affects the expression of CASP9 mRNA (PMID 34896426)
- [cypermethrin co-treated with decamethrin co-treated with fenvalerate co-treated with cyhalothrin co-treated with Allethrins] results in decreased expression of CASP9 mRNA (PMID 33396045)
- [fenvalerate co-treated with Allethrins co-treated with cypermethrin co-treated with decamethrin co-treated with cyhalothrin] results in increased expression of CASP9 mRNA (PMID 36053783)
- [cypermethrin co-treated with decamethrin co-treated with fenvalerate co-treated with cyhalothrin co-treated with Allethrins] affects the activity of CAT protein (PMID 33396045)
- [cypermethrin co-treated with decamethrin co-treated with fenvalerate co-treated with cyhalothrin co-treated with Allethrins] results in increased activity of CAT protein (PMID 35678313)
- thymoquinone inhibits the reaction [cyhalothrin results in decreased activity of CAT protein] (PMID 26645134)
- [cypermethrin co-treated with decamethrin co-treated with fenvalerate co-treated with cyhalothrin co-treated with Allethrins] results in decreased expression of CC2D1A protein (PMID 34896426)
- [cypermethrin co-treated with decamethrin co-treated with fenvalerate co-treated with cyhalothrin co-treated with Allethrins] results in decreased expression of CCN1 protein (PMID 34896426)
- [Allethrins co-treated with cyhalothrin co-treated with cypermethrin co-treated with decamethrin co-treated with fenvalerate] results in decreased expression of CD9 mRNA (PMID 33051911)
- [cypermethrin co-treated with decamethrin co-treated with fenvalerate co-treated with cyhalothrin co-treated with Allethrins] affects the expression of CD9 mRNA (PMID 34896426)
- [cypermethrin co-treated with decamethrin co-treated with fenvalerate co-treated with cyhalothrin co-treated with Allethrins] results in increased expression of CD9 mRNA (PMID 33396045)
- [cypermethrin co-treated with decamethrin co-treated with fenvalerate co-treated with cyhalothrin co-treated with Allethrins] results in decreased expression of CDH22 protein (PMID 34896426)
- [cypermethrin co-treated with decamethrin co-treated with fenvalerate co-treated with cyhalothrin co-treated with Allethrins] results in decreased expression of CDK5RAP2 protein (PMID 34896426)
- [cypermethrin co-treated with decamethrin co-treated with fenvalerate co-treated with cyhalothrin co-treated with Allethrins] results in decreased expression of CFTR protein (PMID 34896426)
- [Allethrins co-treated with cyhalothrin co-treated with cypermethrin co-treated with decamethrin co-treated with fenvalerate] results in decreased expression of CIITA mRNA (PMID 33051911)
- [cypermethrin co-treated with decamethrin co-treated with fenvalerate co-treated with cyhalothrin co-treated with Allethrins] results in decreased expression of CIITA mRNA (PMID 34896426)
- [cypermethrin co-treated with decamethrin co-treated with fenvalerate co-treated with cyhalothrin co-treated with Allethrins] results in increased expression of CIITA mRNA (PMID 33396045)
- [fenvalerate co-treated with Allethrins co-treated with cypermethrin co-treated with decamethrin co-treated with cyhalothrin] results in decreased expression of CIITA mRNA (PMID 36053783)
- [Allethrins co-treated with cyhalothrin co-treated with cypermethrin co-treated with decamethrin co-treated with fenvalerate] results in decreased expression of CLU mRNA (PMID 33051911)
- [cypermethrin co-treated with decamethrin co-treated with fenvalerate co-treated with cyhalothrin co-treated with Allethrins] results in decreased expression of CNTN3 protein (PMID 34896426)
- [cypermethrin co-treated with decamethrin co-treated with fenvalerate co-treated with cyhalothrin co-treated with Allethrins] results in decreased expression of COL27A1 protein (PMID 34896426)
- [cypermethrin co-treated with decamethrin co-treated with fenvalerate co-treated with cyhalothrin co-treated with Allethrins] results in decreased expression of COLEC12 protein (PMID 34896426)
- [cypermethrin co-treated with decamethrin co-treated with fenvalerate co-treated with cyhalothrin co-treated with Allethrins] results in decreased expression of COPS2 protein (PMID 34896426)
- [Allethrins co-treated with cyhalothrin co-treated with cypermethrin co-treated with decamethrin co-treated with fenvalerate] results in decreased expression of CREB1 mRNA (PMID 33051911)
- [cypermethrin co-treated with decamethrin co-treated with fenvalerate co-treated with cyhalothrin co-treated with Allethrins] affects the expression of CREB1 mRNA (PMID 33396045, 34896426)
- [Allethrins co-treated with cyhalothrin co-treated with cypermethrin co-treated with decamethrin co-treated with fenvalerate] affects the expression of CREBBP mRNA (PMID 33051911)
- [cypermethrin co-treated with decamethrin co-treated with fenvalerate co-treated with cyhalothrin co-treated with Allethrins] results in decreased expression of CREBBP mRNA (PMID 33396045, 34896426)
- [cypermethrin co-treated with decamethrin co-treated with fenvalerate co-treated with cyhalothrin co-treated with Allethrins] affects the expression of CREM mRNA (PMID 34896426)
- [cypermethrin co-treated with decamethrin co-treated with fenvalerate co-treated with cyhalothrin co-treated with Allethrins] results in decreased expression of CREM mRNA (PMID 33396045)
- [fenvalerate co-treated with Allethrins co-treated with cypermethrin co-treated with decamethrin co-treated with cyhalothrin] results in decreased expression of CREM mRNA (PMID 36053783)
- [cypermethrin co-treated with decamethrin co-treated with fenvalerate co-treated with cyhalothrin co-treated with Allethrins] affects the expression of CYBB mRNA (PMID 33396045)
- [Allethrins co-treated with cyhalothrin co-treated with cypermethrin co-treated with decamethrin co-treated with fenvalerate] results in increased expression of CYP11A1 mRNA (PMID 33051911)
- [cypermethrin co-treated with decamethrin co-treated with fenvalerate co-treated with cyhalothrin co-treated with Allethrins] results in increased expression of CYP11A1 mRNA (PMID 33396045, 34896426)
- [fenvalerate co-treated with Allethrins co-treated with cypermethrin co-treated with decamethrin co-treated with cyhalothrin] results in increased expression of CYP11A1 mRNA (PMID 36053783)
- [Allethrins co-treated with cyhalothrin co-treated with cypermethrin co-treated with decamethrin co-treated with fenvalerate] affects the expression of CYP17A1 mRNA (PMID 33051911)
- [cypermethrin co-treated with decamethrin co-treated with fenvalerate co-treated with cyhalothrin co-treated with Allethrins] affects the expression of CYP17A1 mRNA (PMID 34896426)
- [cypermethrin co-treated with decamethrin co-treated with fenvalerate co-treated with cyhalothrin co-treated with Allethrins] results in decreased expression of CYP17A1 mRNA (PMID 33396045)
- [cypermethrin co-treated with decamethrin co-treated with fenvalerate co-treated with cyhalothrin co-treated with Allethrins] results in decreased expression of CYP17A1 protein (PMID 34896426)
- [fenvalerate co-treated with Allethrins co-treated with cypermethrin co-treated with decamethrin co-treated with cyhalothrin] results in increased expression of CYP17A1 mRNA (PMID 36053783)
- [Allethrins co-treated with cyhalothrin co-treated with cypermethrin co-treated with decamethrin co-treated with fenvalerate] affects the expression of CYP19A1 mRNA (PMID 33051911)
- [cypermethrin co-treated with decamethrin co-treated with fenvalerate co-treated with cyhalothrin co-treated with Allethrins] affects the expression of CYP19A1 mRNA (PMID 33396045)
- [cypermethrin co-treated with decamethrin co-treated with fenvalerate co-treated with cyhalothrin co-treated with Allethrins] results in decreased expression of CYP4F4 protein (PMID 34896426)
- [Allethrins co-treated with cyhalothrin co-treated with cypermethrin co-treated with decamethrin co-treated with fenvalerate] results in decreased expression of DAZAP1 mRNA (PMID 33051911)
- [cypermethrin co-treated with decamethrin co-treated with fenvalerate co-treated with cyhalothrin co-treated with Allethrins] affects the expression of DAZAP1 mRNA (PMID 34896426)
- [cypermethrin co-treated with decamethrin co-treated with fenvalerate co-treated with cyhalothrin co-treated with Allethrins] results in decreased expression of DAZAP1 mRNA (PMID 33396045)
- [cypermethrin co-treated with decamethrin co-treated with fenvalerate co-treated with cyhalothrin co-treated with Allethrins] results in decreased expression of DDR1 protein (PMID 34896426)
- [Allethrins co-treated with cyhalothrin co-treated with cypermethrin co-treated with decamethrin co-treated with fenvalerate] results in decreased expression of DDX25 mRNA (PMID 33051911)
- [cypermethrin co-treated with decamethrin co-treated with fenvalerate co-treated with cyhalothrin co-treated with Allethrins] affects the expression of DDX25 mRNA (PMID 34896426)
- [cypermethrin co-treated with decamethrin co-treated with fenvalerate co-treated with cyhalothrin co-treated with Allethrins] results in decreased expression of DDX25 mRNA (PMID 33396045)
- [Allethrins co-treated with cyhalothrin co-treated with cypermethrin co-treated with decamethrin co-treated with fenvalerate] results in decreased expression of DDX3Y mRNA (PMID 33051911)
- [cypermethrin co-treated with decamethrin co-treated with fenvalerate co-treated with cyhalothrin co-treated with Allethrins] results in decreased expression of DDX3Y mRNA (PMID 33396045, 34896426)
- [cypermethrin co-treated with decamethrin co-treated with fenvalerate co-treated with cyhalothrin co-treated with Allethrins] results in decreased expression of DDX46 protein (PMID 34896426)
- [cypermethrin co-treated with decamethrin co-treated with fenvalerate co-treated with cyhalothrin co-treated with Allethrins] results in decreased expression of DHX30 protein (PMID 34896426)
- [cypermethrin co-treated with decamethrin co-treated with fenvalerate co-treated with cyhalothrin co-treated with Allethrins] results in decreased expression of DLG2 protein (PMID 34896426)
- [cypermethrin co-treated with decamethrin co-treated with fenvalerate co-treated with cyhalothrin co-treated with Allethrins] results in decreased expression of DLST protein (PMID 34896426)
- [Allethrins co-treated with cyhalothrin co-treated with cypermethrin co-treated with decamethrin co-treated with fenvalerate] affects the expression of DNMT1 mRNA (PMID 33051911)
- [Allethrins co-treated with cyhalothrin co-treated with cypermethrin co-treated with decamethrin co-treated with fenvalerate] results in decreased expression of DNMT3A mRNA (PMID 33051911)
- [cypermethrin co-treated with decamethrin co-treated with fenvalerate co-treated with cyhalothrin co-treated with Allethrins] results in decreased expression of DNMT3A mRNA (PMID 33396045)
- [cypermethrin co-treated with decamethrin co-treated with fenvalerate co-treated with cyhalothrin co-treated with Allethrins] results in increased expression of DNMT3A mRNA (PMID 34896426)
- [fenvalerate co-treated with Allethrins co-treated with cypermethrin co-treated with decamethrin co-treated with cyhalothrin] results in increased expression of DNMT3A mRNA (PMID 36053783)
- [Allethrins co-treated with cyhalothrin co-treated with cypermethrin co-treated with decamethrin co-treated with fenvalerate] results in decreased expression of DNMT3B mRNA (PMID 33051911)
- [cypermethrin co-treated with decamethrin co-treated with fenvalerate co-treated with cyhalothrin co-treated with Allethrins] affects the expression of DNMT3B mRNA (PMID 34896426)
- [cypermethrin co-treated with decamethrin co-treated with fenvalerate co-treated with cyhalothrin co-treated with Allethrins] results in increased expression of DNMT3B mRNA (PMID 33396045)
- [fenvalerate co-treated with Allethrins co-treated with cypermethrin co-treated with decamethrin co-treated with cyhalothrin] results in decreased expression of DNMT3B mRNA (PMID 36053783)
- [cypermethrin co-treated with decamethrin co-treated with fenvalerate co-treated with cyhalothrin co-treated with Allethrins] results in decreased expression of DUOX2 protein (PMID 34896426)
- [cypermethrin co-treated with decamethrin co-treated with fenvalerate co-treated with cyhalothrin co-treated with Allethrins] results in decreased expression of ECEL1 protein (PMID 34896426)
- [cypermethrin co-treated with decamethrin co-treated with fenvalerate co-treated with cyhalothrin co-treated with Allethrins] results in decreased expression of ELAC2 protein (PMID 34896426)
- [Allethrins co-treated with cyhalothrin co-treated with cypermethrin co-treated with decamethrin co-treated with fenvalerate] affects the expression of EP300 mRNA (PMID 33051911)
- [cypermethrin co-treated with decamethrin co-treated with fenvalerate co-treated with cyhalothrin co-treated with Allethrins] results in decreased expression of EP300 mRNA (PMID 33396045, 34896426)
- [fenvalerate co-treated with Allethrins co-treated with cypermethrin co-treated with decamethrin co-treated with cyhalothrin] results in decreased expression of EP300 mRNA (PMID 36053783)
- [cypermethrin co-treated with decamethrin co-treated with fenvalerate co-treated with cyhalothrin co-treated with Allethrins] results in decreased expression of EPHA3 protein (PMID 34896426)
- [cypermethrin co-treated with decamethrin co-treated with fenvalerate co-treated with cyhalothrin co-treated with Allethrins] results in decreased expression of EPHA6 protein (PMID 34896426)
- [cypermethrin co-treated with decamethrin co-treated with fenvalerate co-treated with cyhalothrin co-treated with Allethrins] results in increased expression of ERBB3 protein (PMID 34896426)
- [cypermethrin co-treated with decamethrin co-treated with fenvalerate co-treated with cyhalothrin co-treated with Allethrins] results in decreased expression of ERC2 protein (PMID 34896426)
- [cypermethrin co-treated with decamethrin co-treated with fenvalerate co-treated with cyhalothrin co-treated with Allethrins] results in decreased expression of ERCC3 protein (PMID 34896426)
- [cypermethrin co-treated with decamethrin co-treated with fenvalerate co-treated with cyhalothrin co-treated with Allethrins] results in decreased expression of ESM1 protein (PMID 34896426)
- [cypermethrin co-treated with decamethrin co-treated with fenvalerate co-treated with cyhalothrin co-treated with Allethrins] results in decreased expression of EXOC3 protein (PMID 34896426)
- [Allethrins co-treated with cyhalothrin co-treated with cypermethrin co-treated with decamethrin co-treated with fenvalerate] results in increased expression of EZH2 mRNA (PMID 33051911)
- [cypermethrin co-treated with decamethrin co-treated with fenvalerate co-treated with cyhalothrin co-treated with Allethrins] affects the expression of EZH2 mRNA (PMID 33396045)
- [cypermethrin co-treated with decamethrin co-treated with fenvalerate co-treated with cyhalothrin co-treated with Allethrins] results in decreased expression of EZH2 mRNA (PMID 34896426)
- [fenvalerate co-treated with Allethrins co-treated with cypermethrin co-treated with decamethrin co-treated with cyhalothrin] results in increased expression of EZH2 mRNA (PMID 36053783)
- [cypermethrin co-treated with decamethrin co-treated with fenvalerate co-treated with cyhalothrin co-treated with Allethrins] results in decreased expression of FARP1 protein (PMID 34896426)
- [cypermethrin co-treated with decamethrin co-treated with fenvalerate co-treated with cyhalothrin co-treated with Allethrins] results in decreased expression of FBLN5 protein (PMID 34896426)
- [cypermethrin co-treated with decamethrin co-treated with fenvalerate co-treated with cyhalothrin co-treated with Allethrins] results in increased expression of FEM1B protein (PMID 34896426)
- [cypermethrin co-treated with decamethrin co-treated with fenvalerate co-treated with cyhalothrin co-treated with Allethrins] results in decreased expression of FHL5 protein (PMID 34896426)
- [cypermethrin co-treated with decamethrin co-treated with fenvalerate co-treated with cyhalothrin co-treated with Allethrins] results in decreased expression of FLT1 protein (PMID 34896426)
- [cypermethrin co-treated with decamethrin co-treated with fenvalerate co-treated with cyhalothrin co-treated with Allethrins] results in decreased expression of FLT4 protein (PMID 34896426)
- [cypermethrin co-treated with decamethrin co-treated with fenvalerate co-treated with cyhalothrin co-treated with Allethrins] results in increased expression of FSHB protein (PMID 34896426)
- [fenvalerate co-treated with Allethrins co-treated with cypermethrin co-treated with decamethrin co-treated with cyhalothrin] results in increased expression of FSHB protein (PMID 36053783)
- Taurine inhibits the reaction [cyhalothrin results in decreased expression of FSHB protein] (PMID 29506456)
- [Allethrins co-treated with cyhalothrin co-treated with cypermethrin co-treated with decamethrin co-treated with fenvalerate] affects the expression of FSHR mRNA (PMID 33051911)
- [cypermethrin co-treated with decamethrin co-treated with fenvalerate co-treated with cyhalothrin co-treated with Allethrins] results in increased expression of FSHR mRNA (PMID 33396045, 34896426)
- [fenvalerate co-treated with Allethrins co-treated with cypermethrin co-treated with decamethrin co-treated with cyhalothrin] results in decreased expression of FSHR mRNA (PMID 36053783)
- cyhalothrin promotes the reaction [NGF protein results in increased expression of GAP43 mRNA] (PMID 28385489)
- [cypermethrin co-treated with decamethrin co-treated with fenvalerate co-treated with cyhalothrin co-treated with Allethrins] results in decreased expression of GARS1 protein (PMID 34896426)
- [Allethrins co-treated with cyhalothrin co-treated with cypermethrin co-treated with decamethrin co-treated with fenvalerate] affects the expression of GATA4 mRNA (PMID 33051911)
- [cypermethrin co-treated with decamethrin co-treated with fenvalerate co-treated with cyhalothrin co-treated with Allethrins] affects the expression of GATA4 mRNA (PMID 34896426)
- [fenvalerate co-treated with Allethrins co-treated with cypermethrin co-treated with decamethrin co-treated with cyhalothrin] results in decreased expression of GATA4 mRNA (PMID 36053783)
- [cypermethrin co-treated with decamethrin co-treated with fenvalerate co-treated with cyhalothrin co-treated with Allethrins] results in decreased expression of GC protein (PMID 34896426)
- [cypermethrin co-treated with decamethrin co-treated with fenvalerate co-treated with cyhalothrin co-treated with Allethrins] results in decreased expression of GCLC protein (PMID 34896426)
- [Allethrins co-treated with cyhalothrin co-treated with cypermethrin co-treated with decamethrin co-treated with fenvalerate] results in decreased expression of GDNF mRNA (PMID 33051911)
